# L-glutamate---[L-glutamyl-carrier protein] ligase
EC 6.2.1.68
Class: Ligases > Forming carbon-sulfur bonds > Acid-thiol ligases
Systematic name: L-glutamate:[L-glutamyl-carrier protein] ligase (AMP-forming)
Also called: ambE (gene name)

Reaction
* ATP + L-glutamate + holo-[L-glutamyl-carrier protein] = AMP + diphosphate + L-glutamyl-[L-glutamyl-carrier protein] (overall reaction)
* (1a) ATP + L-glutamate = diphosphate + (L-glutamyl)adenylate
* (1b) (L-glutamyl)adenylate + holo-[L-glutamyl-carrier protein] = AMP + L-glutamyl-[L-glutamyl-carrier protein]

Reactions in KEGG
* (L-Glutamyl)adenylate + Peptidyl-carrier protein <=> AMP + L-Glutamyl-[peptidyl-carrier protein] (R12729)
* ATP + L-Glutamate + Peptidyl-carrier protein <=> AMP + Diphosphate + L-Glutamyl-[peptidyl-carrier protein] (R12730)
* ATP + L-Glutamate <=> Diphosphate + (L-Glutamyl)adenylate (R12728)

Substrates
* ATP; L-glutamate; holo-[L-glutamyl-carrier protein]; (L-glutamyl)adenylate

Products
* AMP; diphosphate; L-glutamyl-[L-glutamyl-carrier protein]; (L-glutamyl)adenylate

Comment
* The adenylation domain of the enzyme catalyses the activation of L-glutamate to (L-glutamyl)adenylate, followed by the transfer of the activated compound to the free thiol of a phosphopantetheine arm of a peptidyl-carrier protein domain. The peptidyl-carrier protein domain may be part of the same protein, or of a different protein. This activity is often found as part of a larger non-ribosomal peptide synthase.

Orthologs
* L-glutamate---[L-glutamyl-carrier protein] ligase (ambE, K25234)

History
* EC 6.2.1.68 created 2021

References
* Rojas Murcia N et al. The Pseudomonas aeruginosa antimetabolite L -2-amino-4-methoxy-trans-3-butenoic acid (AMB) is made from glutamate and two alanine residues via a thiotemplate-linked tripeptide precursor. Front Microbiol 6:170 (2015) PMID:25814981
